RHEA:44852: (5Z)-tetradecenoyl-CoA + (R)-carnitine = O-(5Z)-tetradecenoyl-(R)-carnitine + CoA

Left side:
- (5Z)-tetradecenoyl-CoA [(5Z)-tetradecenoyl-CoA(4−)]: CHEBI:84650; formula C35H56N7O17P3S, charge -4; SMILES CCCCCCCC/C=C\CCCC(=O)SCCNC(=O)CCNC(=O)[C@H](O)C(C)(C)COP(=O)([O-])OP(=O)([O-])OC[C@H]1O[C@@H](n2cnc3c(N)ncnc32)[C@H](O)[C@@H]1OP(=O)([O-])[O-]
- (R)-carnitine: CHEBI:16347; formula C7H15NO3, charge 0; SMILES C[N+](C)(C)C[C@H](O)CC(=O)[O-]
Right side:
- O-(5Z)-tetradecenoyl-(R)-carnitine [O-[(5Z)-tetradecenoyl]-L-carnitine]: CHEBI:84649; formula C21H39NO4, charge 0; SMILES CCCCCCCC/C=C\CCCC(=O)O[C@H](CC(=O)[O-])C[N+](C)(C)C
- CoA [coenzyme A(4−)]: CHEBI:57287; formula C21H32N7O16P3S, charge -4; SMILES CC(C)(COP(=O)([O-])OP(=O)([O-])OC[C@H]1O[C@@H](n2cnc3c(N)ncnc32)[C@H](O)[C@@H]1OP(=O)([O-])[O-])[C@@H](O)C(=O)NCCC(=O)NCCS
Reaction SMILES (left to right): CCCCCCCC/C=C\CCCC(=O)SCCNC(=O)CCNC(=O)[C@H](O)C(C)(C)COP(=O)([O-])OP(=O)([O-])OC[C@H]1O[C@@H](N2C=NC3=C2N=CN=C3N)[C@H](O)[C@@H]1OP(=O)([O-])[O-].C[N+](C)(C)C[C@H](O)CC(=O)[O-]>>CCCCCCCC/C=C\CCCC(=O)O[C@H](CC(=O)[O-])C[N+](C)(C)C.CC(C)(COP(=O)([O-])OP(=O)([O-])OC[C@H]1O[C@@H](N2C=NC3=C2N=CN=C3N)[C@H](O)[C@@H]1OP(=O)([O-])[O-])[C@@H](O)C(=O)NCCC(=O)NCCS
Status: approved, chemically balanced.

Enzymes curated in Swiss-Prot (8 proteins, 8 organisms):
- Homo sapiens (Human): CPT2, Carnitine O-palmitoyltransferase 2, mitochondrial (P23786; experimental; PMID:20538056)
- Bos taurus (Bovine): CPT2, Carnitine O-palmitoyltransferase 2, mitochondrial (Q2KJB7; by similarity)
- Danio rerio (Zebrafish) (Brachydanio rerio): cpt2, Carnitine O-palmitoyltransferase 2, mitochondrial (Q5U3U3; by similarity)
- Macaca fascicularis (Crab-eating macaque) (Cynomolgus monkey): CPT2, Carnitine O-palmitoyltransferase 2, mitochondrial (Q60HG9; by similarity)
- Mus musculus (Mouse): Cpt2, Carnitine O-palmitoyltransferase 2, mitochondrial (P52825; by similarity)
- Rattus norvegicus (Rat): Cpt2, Carnitine O-palmitoyltransferase 2, mitochondrial (P18886; by similarity)
- Xenopus laevis (African clawed frog): cpt2, Carnitine O-palmitoyltransferase 2, mitochondrial (Q7ZXE1; by similarity)
- Xenopus tropicalis (Western clawed frog) (Silurana tropicalis): cpt2, Carnitine O-palmitoyltransferase 2, mitochondrial (Q6P4X5; by similarity)

Literature: PMID:20538056
